AKAP8L: pathway-derived functional interactions
Reactome functional interaction network. Organism: Homo sapiens.

- AKAP8L is acted on by [expression control] FOS, IRF3, NFYA, NFYB, PBX3, SP1.
- AKAP8L is functionally linked, without direction, to [same complex, shared input] ASH2L, DPY30, KMT2A, KMT2B, RBBP5, WDR5.